Reactions of a pathway with the enzymes measured for them (part 1 of 2)
1. H2O + Sarcosine + Acceptor <-> Glycine + Formaldehyde + Reduced acceptor
2. trans-4-Hydroxy-L-proline + Acceptor <-> Reduced acceptor + L-1-Pyrroline-3-hydroxy-5-carboxylate
3. H2O + Acceptor + Spermidine <-> 4-Aminobutanal + Reduced acceptor + 1,3-Diaminopropane
   methylamine dehydrogenase (amicyanin) (EC 1.4.9.1): Paracoccus denitrificans mauA (P22619), mauB (P29894)
4. H2O + L-Proline + Acceptor <-> Reduced acceptor + (S)-1-Pyrroline-5-carboxylate
5. L-Proline + Acceptor <-> Reduced acceptor + (S)-1-Pyrroline-5-carboxylate
6. H2O + O2 + D-Phenylalanine <-> NH3 + H2O2 + Phenylpyruvate
   D-amino-acid oxidase (EC 1.4.3.3): Caenorhabditis elegans daao-1 (Q95XG9); Cyprinus carpio Q6TGN2; Homo sapiens DAO (P14920); Sus scrofa DAO (P00371)
   cofactors: FAD
7. Carboxyspermidine <-> CO2 + Spermidine
   carboxynorspermidine decarboxylase (EC 4.1.1.96): Vibrio vulnificus nspC (Q8D8D2)
   cofactors: Pyridoxal phosphate
8. H2O + O2 + D-Methionine <-> NH3 + H2O2 + 4-Methylthio-2-oxobutanoate
   D-amino-acid oxidase (EC 1.4.3.3): Caenorhabditis elegans daao-1 (Q95XG9); Rhodosporidium toruloides DAO1 (P80324); Sus scrofa DAO (P00371)
   cofactors: FAD
9. ATP + L-Proline + tRNA(Pro) <-> Diphosphate + AMP + L-Prolyl-tRNA(Pro)
   proline---tRNA ligase (EC 6.1.1.15): Aquifex aeolicus proS (O66690); Borrelia burgdorferi proS (O51363); Clostridium sticklandii proS (Q9L4Q8); Cytophaga hutchinsonii proS (Q11Q45); Deinococcus radiodurans proS (Q9RUW4); Escherichia coli proS (P16659); Magnetospirillum magnetotacticum; Methanocaldococcus jannaschii proS (Q58635); Methanothermobacter thermautotrophicus proS (O26708), leuS (O27552); Novosphingobium aromaticivorans proS (Q2G6Y3); Rhodopseudomonas palustris proS (Q6N5P6); Saccharomyces cerevisiae YHR020W (P38708), AIM10 (P39965); Thermus thermophilus proS (Q5SM28)
   activators (+): Bovine serum albumin
10. Carbamoyl phosphate + N2-Acetyl-L-ornithine <-> Phosphate + N-Acetyl-L-citrulline
11. 2-Oxoglutarate + N2-Acetyl-L-ornithine <-> L-Glutamate + N-Acetyl-L-glutamate 5-semialdehyde
   acetylornithine transaminase (EC 2.6.1.11): Saccharomyces cerevisiae ARG8 (P18544); Salmonella typhimurium argD (P40732)
   cofactors: Pyridoxal phosphate
12. H2O + N2-Acetyl-L-ornithine <-> Acetate + L-Ornithine
   acyl-lysine deacylase (EC 3.5.1.17): Thermus thermophilus lysK (Q8VUS5)
   acetylornithine deacetylase (EC 3.5.1.16): Escherichia coli argE (P23908)
   activators (+): Co2+
   inhibitors (-): Cd2+; F-
   cofactors: Co2+; Zn2+
13. L-Glutamate + N2-Acetyl-L-ornithine <-> L-Ornithine + N-Acetyl-L-glutamate
   glutamate N-acetyltransferase (EC 2.3.1.35): Citrullus lanatus Q3C251; Geobacillus stearothermophilus argJ (Q07908); Methanocaldococcus jannaschii argJ (Q57645); Saccharomyces cerevisiae ARG7 (Q04728); Streptomyces clavuligerus argJ1 (Q9LCS7); Thermotoga neapolitana argJ (Q9Z4S1)
14. H2O + NADP+ + N2-(1-Carboxyethyl)-L-arginine <-> Pyruvate + H+ + L-Arginine + NADPH
15. NAD+ + H2O + N2-(1-Carboxyethyl)-L-arginine <-> Pyruvate + NADH + H+ + L-Arginine
   D-octopine dehydrogenase (EC 1.5.1.11): Nautilus pompilius
16. S-Adenosyl-L-methionine <-> CO2 + S-Adenosylmethioninamine
   adenosylmethionine decarboxylase (EC 4.1.1.50): Arabidopsis thaliana SAMDC1 (Q96286); Brassica rapa subsp. pekinensis; Catharanthus roseus SAMDC (Q42679); Escherichia coli speD (P0A7F6); Homo sapiens AMD1 (P17707); Mammalia; Methanocaldococcus jannaschii speH (Q57763); Sulfolobus solfataricus speH (Q9UWY8); Trypanosoma brucei brucei P50244; Trypanosoma cruzi O76240
   arginine decarboxylase (EC 4.1.1.19): Glycine max
   activators (+): Putrescine
   inhibitors (-): Ethylglyoxal bis(guanylhydrazone); Methylglyoxal bis(guanylhydrazone); S-(5'-Deoxy-5'-adenosyl)-1-ammonio-4-(methylsulfonio)-2-cyclopentene; Spermine
   cofactors: Putrescine; Pyruvate
17. S-Adenosyl-L-methionine + Guanidinoacetate <-> S-Adenosyl-L-homocysteine + Creatine
   guanidinoacetate N-methyltransferase (EC 2.1.1.2): Rattus norvegicus Gamt (P10868)
   inhibitors (-): Sinefungin
18. NAD+ + H2O + 4-Guanidinobutanal <-> NADH + H+ + 4-Guanidinobutanoate
   aldehyde dehydrogenase (NAD+) (EC 1.2.1.3): Homo sapiens ALDH9A1 (P49189)
19. CO2 + 4-Guanidinobutanal <-> 5-Guanidino-2-oxopentanoate
20. L-Lysine + Carbamoyl phosphate <-> Phosphate + L-Homocitrulline
   ornithine carbamoyltransferase (EC 2.1.3.3): Escherichia coli; Pseudomonas syringae phaseolicola; Rattus norvegicus Otc (P00481)
21. H2O + NADP+ + N2-(D-1,3-Dicarboxypropyl)-L-arginine <-> H+ + L-Arginine + NADPH + 2-Oxoglutarate
22. NAD+ + 2 H2O + 3,4-Dihydro-2H-Pyrrole-2-carboxylate <-> NADH + H+ + L-Glutamate
   L-glutamate gamma-semialdehyde dehydrogenase (EC 1.2.1.88): Homo sapiens
23. Protein <-> L-Arginyl-tRNA(Arg)
24. H2O + O2 + D-Alanine <-> Pyruvate + NH3 + H2O2
   D-amino-acid oxidase (EC 1.4.3.3): Caenorhabditis elegans daao-1 (Q95XG9); Cyprinus carpio Q6TGN2; Homo sapiens DAO (P14920); Rhodosporidium toruloides DAO1 (P80324); Sus scrofa DAO (P00371); Trigonopsis variabilis DAO1 (Q99042)
   glycine oxidase (EC 1.4.3.19): Bacillus subtilis thiO (O31616)
   inhibitors (-): Benzoate; Creatine; p-Chloromercuribenzoate
   cofactors: FAD
25. D-Aspartate + D-4-Hydroxy-2-oxoglutarate <-> Oxaloacetate + L-erythro-4-Hydroxyglutamate
26. 4-Coumaroyl-CoA + Agmatine <-> Coenzyme A + N-(4-Guanidinobutyl)-4-hydroxycinnamide
   Acyltransferases (EC 2.3.1): Oryza sativa THT1 (Q338X7)
27. H2O + Creatinine <-> NH3 + N-Methylhydantoin
28. H2O + Creatinine <-> Creatine
   creatininase (EC 3.5.2.10): Pseudomonas putida crnA (P83772)
   inhibitors (-): Guanidine
   cofactors: Zn2+
29. NADH + 2 Hexacyanoferrate(III) <-> NAD+ + H+ + 2 Hexacyanoferrate(II)
   cytochrome-b5 reductase (EC 1.6.2.2): Rattus norvegicus Cyb5r4 (Q68EJ0); Sus scrofa CYB5R3 (P83686)
   ferredoxin---NADP+ reductase (EC 1.18.1.2): Mycobacterium tuberculosis fprA (P9WIQ3); Plasmodium falciparum FNR (C6KT68); Zea mays Q41736
   NADH peroxidase (EC 1.11.1.1): Enterococcus faecalis npr (P37062)
   Oxidoreductases (EC 1): Saccharomyces cerevisiae CYC2 (P38909)
   With NAD(+) or NADP(+) as acceptor (EC 1.1.1): Homo sapiens AIFM1 (O95831); Mus musculus Aifm1 (Q9Z0X1)
   NADH:ubiquinone reductase (non-electrogenic) (EC 1.6.5.9): Beta vulgaris
   ferric-chelate reductase (NADH) (EC 1.16.1.7): Beta vulgaris
   NADH dehydrogenase (EC 1.6.99.3): Homo sapiens; Saccharomyces cerevisiae NDE1 (P40215), NDE2 (Q07500)
   NAD(P)H dehydrogenase (quinone) (EC 1.6.5.2): Archaeoglobus fulgidus AF_0343 (O29904); Escherichia coli wrbA (P0A8G6)
   nitric-oxide synthase (EC 1.14.13.39): Rattus norvegicus Nos1 (P29476)
   cofactors: FAD; Riboflavin-5-phosphate
30. NADPH + 2 Hexacyanoferrate(III) <-> H+ + NADP+ + 2 Hexacyanoferrate(II)
   ferredoxin---NADP+ reductase (EC 1.18.1.2): Mycobacterium tuberculosis fprA (P9WIQ3); Plasmodium falciparum FNR (C6KT68); Spinacia oleracea PETF (P00221), PETH (P00455); Zea mays Q41736
   unspecific monooxygenase (EC 1.14.14.1): Bacillus subtilis cypB (O08336), cypD (O08394)
   Oxidoreductases (EC 1): Saccharomyces cerevisiae CYC2 (P38909)
   ferric-chelate reductase (NADH) (EC 1.16.1.7): Beta vulgaris
   cytochrome-b5 reductase (EC 1.6.2.2): Rattus norvegicus Cyb5r4 (Q68EJ0)
   NAD(P)H dehydrogenase (quinone) (EC 1.6.5.2): Archaeoglobus fulgidus AF_0343 (O29904); Escherichia coli wrbA (P0A8G6)
   NADPH---hemoprotein reductase (EC 1.6.2.4): Arabidopsis thaliana ATR1 (Q9SB48), ATR2 (Q9SUM3); Homo sapiens POR (P16435); Saccharomyces cerevisiae NCP1 (P16603)
   nitric-oxide synthase (EC 1.14.13.39): Rattus norvegicus Nos1 (P29476)
   activators (+): Adenosine 2',5'-bisphosphate
   inhibitors (-): Diphenyliodonium chloride
   cofactors: FAD; Riboflavin-5-phosphate
31. ATP + Urea + Hydrogencarbonate <-> ADP + Phosphate + Urea-1-carboxylate
   urea carboxylase (EC 6.3.4.6): Oleomonas sagaranensis
32. 2 ATP + NH3 + L-Ornithine + Hydrogencarbonate <-> 2 ADP + 2 Phosphate + H2O + L-Citrulline
   ornithine carbamoyltransferase (EC 6.3.4.16 2.1.3.3): Homo sapiens OTC (P00480), CPS1 (P31327)
   activators (+): N-Acetyl-L-glutamate
33. trans-L-3-Hydroxyproline <-> H2O + delta1-Pyrroline 2-carboxylate
   trans-L-3-hydroxyproline dehydratase (EC 4.2.1.77): Agrobacterium tumefaciens Atu4684 (A9CH01); Agrobacterium vitis Avi_7022 (B9K4G4); Bacillus thuringiensis prdF (Q6HMS9); Brucella suis biovar 1 BR0337 (Q8G2I3); Burkholderia ambifaria Bamb_3769 (Q0B950); Burkholderia thailandensis BTH_II2067 (Q2T3J4); Labrenzia aggregata SIAM614_28502 (A0NXQ9); Rhizobium meliloti RB0260 (Q92WR9); Shewanella pealeana Spea_1705 (A8H392); Shewanella woodyi Swoo_2821 (B1KJ76)
34. ATP + L-Aspartate + L-Citrulline <-> Diphosphate + AMP + N(omega)-(L-Arginino)succinate
   argininosuccinate synthase (EC 6.3.4.5): Bos taurus ASS1 (P14568); Homo sapiens ASS1 (P00966); Rattus norvegicus; Sus scrofa
   inhibitors (-): ADP
35. 5-Amino-2-oxopentanoate <-> H2O + 1-Pyrroline-2-carboxylate
36. 5-Aminopentanoate + Lipoate <-> D-Proline + Dihydrolipoate
37. ATP + L-Arginine + tRNA(Arg) <-> Diphosphate + AMP + L-Arginyl-tRNA(Arg)
   arginine---tRNA ligase (EC 6.1.1.19): Cricetulus griseus RARS1 (P37880); Escherichia coli argS (P11875); Homo sapiens RARS1 (P54136)
   inhibitors (-): N(omega)-(L-Arginino)succinate
38. O2 + 2-Oxoglutarate + (Pro-Pro-Gly)5 <-> CO2 + Succinate + (Pro-4-hydroxy-Pro-Gly)5
   procollagen-proline dioxygenase (EC 1.14.11.2): Arabidopsis thaliana P4H1 (Q9ZW86); Gallus gallus P4HB (P09102), P4HA1 (P16924), P4HA2 (Q5ZLK5)
   cofactors: Fe2+; L-Ascorbate
39. H2O + NADP+ + D-Nopaline <-> H+ + L-Arginine + NADPH + 2-Oxoglutarate
40. H+ + NADPH + L-Aspartate 4-semialdehyde + 1,3-Diaminopropane <-> H2O + NADP+ + Carboxynorspermidine
   carboxynorspermidine synthase (EC 1.5.1.43): Vibrio alginolyticus N646_1023 (P0DPE4)
41. O2 + 3,4-Dehydro-L-proline <-> H2O2 + Pyrrole-2-carboxylate
   With oxygen as acceptor (EC 1.5.3): Streptomyces tendae nikD (Q9X9P9)
42. Acetyl-CoA + Putrescine <-> Coenzyme A + N1-Acetylputrescine
43. L-Glutamate + Acetyl-CoA <-> Coenzyme A + N-Acetyl-L-glutamate
   carbamoyl-phosphate synthase (ammonia) (EC 6.3.4.16): Mus musculus Cps1 (Q8C196)
   amino-acid N-acetyltransferase (EC 2.3.1.1): Escherichia coli argA (P0A6C5); Geobacillus stearothermophilus argJ (Q07908); Mycobacterium tuberculosis argA (O33289); Rattus norvegicus; Thermotoga neapolitana argJ (Q9Z4S1)
   phosphinothricin acetyltransferase (EC 2.3.1.183): Streptomyces hygroscopicus bar (P16426)
   activators (+): Arginine; L-Arginine
44. L-Arginine + Succinyl-CoA <-> Coenzyme A + N2-Succinyl-L-arginine
45. NAD+ + H2O + Formaldehyde <-> NADH + H+ + Formate
   aldehyde dehydrogenase (NAD+) (EC 1.2.1.3): Equus caballus ALDH2 (P12762); Homo sapiens ALDH1A1 (P00352), ALDH2 (P05091), ALDH9A1 (P49189); Mesocricetus auratus ALDH2 (P81178); Mus musculus; Rattus norvegicus Aldh2 (P11884), Aldh1a1 (P51647)
   aminobutyraldehyde dehydrogenase (EC 1.2.1.19): Escherichia coli patD (P77674)
   aldehyde dehydrogenase [NAD(P)+] (EC 1.2.1.5): Saccharomyces cerevisiae
   inhibitors (-): 7-O-(2,3-Dihydroxypropyl)-daidzein; 7-O-2-(1,3-Dioxanyl)ethyl-daidzein; 7-O-4-Bromobutyl-daidzein; 7-O-4-Bromohexyl-daidzein; 7-O-Allyl-daidzein; 7-O-Ethyl-daidzein; 7-O-omega-Bromopropyl-daidzein; Daidzein-7-O-[omega-carboxydecyl] ether; Daidzin; Deczein; Diethyl maleate; Hepzein; Hexzein; Ononin; Phorone
46. Glycine + L-Arginine <-> L-Ornithine + Guanidinoacetate
   glycine amidinotransferase (EC 2.1.4.1): Homo sapiens GATM (P50440); Rattus norvegicus
47. 2 H2O + NADP+ + L-1-Pyrroline-3-hydroxy-5-carboxylate <-> H+ + NADPH + L-erythro-4-Hydroxyglutamate
48. NAD+ + 2 H2O + L-1-Pyrroline-3-hydroxy-5-carboxylate <-> NADH + H+ + L-erythro-4-Hydroxyglutamate
49. H2O + L-1-Pyrroline-3-hydroxy-5-carboxylate <-> L-4-Hydroxyglutamate semialdehyde
50. 1,3-Diaminopropane + S-Adenosylmethioninamine <-> 5'-Deoxy-5'-(methylthio)adenosine + Bis(3-aminopropyl)amine
   sym-norspermidine synthase (EC 2.5.1.23): Pyrococcus furiosus speE (Q8U4G1)
51. H2O + NADP+ + 4-Aminobutanal <-> H+ + NADPH + 4-Aminobutanoate
   aminobutyraldehyde dehydrogenase (EC 1.2.1.19): Escherichia coli patD (P77674)
52. NAD+ + H2O + 4-Aminobutanal <-> NADH + H+ + 4-Aminobutanoate
   aldehyde dehydrogenase (NAD+) (EC 1.2.1.3): Homo sapiens ALDH2 (P05091), ALDH9A1 (P49189)
   aminobutyraldehyde dehydrogenase (EC 1.2.1.19): Escherichia coli patD (P77674); Homo sapiens ALDH9A1 (P49189); Rattus norvegicus Aldh9a1 (Q9JLJ3)
   With NAD(+) or NADP(+) as acceptor (EC 1.2.1): Rattus norvegicus Q7M053
   inhibitors (-): Citral
53. 2 H2O + NADP+ + (S)-1-Pyrroline-5-carboxylate <-> H+ + L-Glutamate + NADPH
   L-glutamate gamma-semialdehyde dehydrogenase (EC 1.2.1.88): Solanum tuberosum
54. NAD+ + 2 H2O + (S)-1-Pyrroline-5-carboxylate <-> NADH + H+ + L-Glutamate
   L-glutamate gamma-semialdehyde dehydrogenase (EC 1.2.1.88): Bos taurus ALDH4A1 (A7YWE4); Rattus norvegicus Aldh4a1 (P0C2X9); Solanum tuberosum
   inhibitors (-): NaCl
55. Putrescine + Spermidine <-> 1,3-Diaminopropane + Homospermidine
   deoxyhypusine synthase (EC 2.5.1.46): Homo sapiens DHPS (P49366); Senecio vernalis DHS1 (Q9SC14)
   homospermidine synthase (spermidine-specific) (EC 2.5.1.45): Senecio vernalis P60038, HSS1 (Q9SC13)
56. H2O + O2 + Spermidine <-> H2O2 + Putrescine + 3-Aminopropanal
   spermine oxidase (EC 1.5.3.16): Ascaris suum; Homo sapiens PAOX (Q6QHF9); Zea mays
57. Spermidine + [eIF5A-precursor]-lysine <-> 1,3-Diaminopropane + [eIF5A-precursor]-deoxyhypusine
   deoxyhypusine synthase (EC 2.5.1.46): Homo sapiens DHPS (P49366); Leishmania donovani A4GVE9, B5APK2; Senecio vernalis
58. H2O + O2 + Spermidine <-> H2O2 + 4-Aminobutanal + 1,3-Diaminopropane
   polyamine oxidase (propane-1,3-diamine-forming) (EC 1.5.3.14): Hordeum vulgare bpao2 (Q93WC0); Zea mays MPAO1 (O64411), Q9FXZ9
59. Spermidine + S-Adenosylmethioninamine <-> 5'-Deoxy-5'-(methylthio)adenosine + Spermine
   spermine synthase (EC 2.5.1.22): Homo sapiens SMS (P52788); Mammalia
   thermospermine synthase (EC 2.5.1.79): Thermus thermophilus speE (Q5SK28)
60. Phosphate + NADP+ + N-Acetyl-L-glutamate 5-semialdehyde <-> H+ + NADPH + N-Acetyl-L-glutamyl 5-phosphate
61. ATP + L-Glutamate + NH3 <-> ADP + Phosphate + L-Glutamine
   glutamate---ammonia ligase (EC 6.3.1.2): Anabaena azollae glnA (Q9RHZ1); Arabidopsis thaliana GLN1-1 (Q56WN1), GLN1-2 (Q8LCE1), GLN1-4 (Q9FMD9), GLN1-3 (Q9LVI8); Bacillus caldolyticus; Bacillus subtilis glnA (P12425), tnrA (Q45666); Canis familiaris; Escherichia coli glnA (P0A9C5); Homo sapiens GLUL (P15104); Hordeum vulgare P13564, Q06378; Medicago truncatula O04998; Oryza sativa GLN1-2 (P14654), GLN1-1 (P14656); Phaseolus vulgaris P04771; Pseudomonas taetrolens; Ruminococcus albus; Zea mays GLN6 (P38559), GLN5 (P38562)
   glutamate---methylamine ligase (EC 6.3.4.12): Methylovorus mays A9ZPH9
   activators (+): Magnesium chloride; Mg2+; Mn2+; MnCl2
   inhibitors (-): AMP; L-Methionine sulfoximine; Phosphinothricin
   cofactors: Mg2+; Mn2+
62. NAD+ + H2O + L-Glutamate <-> NADH + H+ + NH3 + 2-Oxoglutarate
   glutamate dehydrogenase [NAD(P)+] (EC 1.4.1.3): Bos taurus GLUD1 (P00366); Homo sapiens GLUD1 (P00367), GLUD2 (P49448); Mustela vison; Pyrococcus furiosus gdhA (P80319); Pyrococcus horikoshii gdhA (P0CL73); Rattus norvegicus Glud1 (P10860); Spermophilus richardsonii; Sulfolobus solfataricus gdhA-2 (P80053); Thermococcus kodakaraensis gdhA (O59650)
   glutamate dehydrogenase (EC 1.4.1.2): Bacillus subtilis rocG (P39633); Chlamydomonas reinhardtii gdh (Q7XXT3); Clostridium symbiosum; Dictyostelium discoideum gluD (Q54KB7); Escherichia coli gdhA (P00370); Laccaria bicolor; Mycobacterium smegmatis gdh (A0R1C2), garA (P9WJA9); Pyrobaculum islandicum Q9Y8I4
   glutamate dehydrogenase (NADP+) (EC 1.4.1.4): Salmonella typhimurium gdhA (P15111)
   activators (+): ADP; AMP; KCl; Leucine; NaCl; NaI; Sodium acetate
   inhibitors (-): ATP; Diethylstilbestrol; GTP; GarA; KCl; NaCl; NaI; Palmitoyl-CoA; Potassium nitrate; Sodium acetate; Sulfite
63. ATP + L-Glutamate <-> ADP + L-Glutamyl 5-phosphate
   glutamate 5-kinase (EC 2.7.2.11): Escherichia coli proB (P0A7B5); Leishmania donovani G5K (A0A0R6Y3I5); Vigna aconitifolia P32296
   inhibitors (-): 3,4-Dehydro-L-proline; 3,4-Dehydroproline; ADP; AMP; D-Fructose 6-phosphate; L-4-Thioproline; L-Azetidine 2-carboxylic acid; L-Proline; Proline
   cofactors: Mg2+
64. H2O + L-Glutamate + NADP+ <-> H+ + NADPH + NH3 + 2-Oxoglutarate
   glutamate dehydrogenase (NADP+) (EC 1.4.1.4): Chlamydomonas reinhardtii gdh (Q7XXT3); Escherichia coli gdhA (P00370); Pyrobaculum islandicum Q9Y8I4; Salmonella typhimurium gdhA (P15111)
   glutamate dehydrogenase [NAD(P)+] (EC 1.4.1.3): Pyrococcus furiosus gdhA (P80319); Pyrococcus horikoshii gdhA (P0CL73); Rattus norvegicus Glud1 (P10860); Squalus acanthias; Sulfolobus solfataricus gdhA-2 (P80053); Thermococcus kodakaraensis gdhA (O59650)
   cofactors: Mg2+
65. Acetate + 4-Aminobutanoate <-> H2O + 4-Acetamidobutanoate
66. L-Ornithine <-> L-Proline + NH3
   ornithine cyclodeaminase (EC 4.3.1.12): Agrobacterium tumefaciens ocd (P09773)
   activators (+): L-Arginine
   cofactors: NAD+
67. L-Ornithine + 2-Oxoglutarate <-> L-Glutamate + L-Glutamate 5-semialdehyde
   ornithine aminotransferase (EC 2.6.1.13): Homo sapiens OAT (P04181); Rattus norvegicus Oat (P04182)
   acetylornithine transaminase (EC 2.6.1.11): Salmonella typhimurium argD (P40732)
   cofactors: Pyridoxal phosphate
68. L-Ornithine <-> CO2 + Putrescine
   ornithine decarboxylase (EC 4.1.1.17): Aquifex aeolicus speC (O66940); Bartonella henselae BH12730 (A0A0R4J8C9); Giardia lamblia GL50803_0094582 (A8BFD3); Homo sapiens ODC1 (P11926); Lactobacillus sp. odcI (P43099); Leishmania donovani P27116; Mammalia; Methanosarcina mazei MM_3185 (Q8PS97); Mus musculus Odc1 (P00860), P07805; Neurospora crassa spe-1 (P27121); Nicotiana glutinosa ODC (Q9FPK5); Nitrosomonas europaea speC (Q82VZ0); Panagrellus redivivus ODC (P49725); Paramecium bursaria chlorella virus 1 A207R (Q84527); Physarum polycephalum; Pseudomonas aeruginosa speC (Q9HVQ3); Rattus norvegicus Odc1 (P09057); Selenomonas ruminantium ldc (O50657); Thermotoga maritima TM_1873 (Q9X2I6); Trichomonas vaginalis; Trypanosoma brucei Odc1 (P00860), P07805; Trypanosoma brucei brucei P07805; Vibrio vulnificus A0A3Q0KZG4
   diaminobutyrate decarboxylase (EC 4.1.1.86): Vibrio cholerae
   arginine decarboxylase (EC 4.1.1.19): Rattus norvegicus
   activators (+): GTP
   inhibitors (-): D-Difluoromethylornithine; Difluoromethylornithine; Eflornithine; L-Difluoromethylornithine; alpha-Difluoromethyllysine; alpha-Hydrazino-ornithine; alpha-Methylornithine
   cofactors: N-Methyl-pyridoxal-5'-phosphate; Pyridoxal phosphate
69. L-Ornithine + Carbamoyl phosphate <-> Phosphate + L-Citrulline
   ornithine carbamoyltransferase (EC 2.1.3.3): Agrobacterium tumefaciens argF (Q8UI70); Bacillus subtilis argF (P18186); Bos taurus OTC (Q9N1U7); Caretta caretta; Enterococcus faecalis ptcA (Q837U7), arcB (Q839Q5); Escherichia coli argI (P04391), argF (P06960); Gallus gallus OTC (Q9YHY9); Homo sapiens OTC (P00480); Moritella abyssi argF (Q9K4Y9); Mycobacterium smegmatis; Mycoplasma arthritidis; Nocardia lactamdurans; Pseudomonas aeruginosa arcB (P08308), argF (P11724); Pseudomonas putida arcB (P11727); Pseudomonas syringae phaseolicola argF (Q02047); Rattus norvegicus Otc (P00481); Saccharomyces cerevisiae; Salmonella typhimurium argI (Q08016); Stenella sp.; Streptomyces clavuligerus; Sus scrofa OTC (O19072); Thermus thermophilus argF (P96134); Trichomonas vaginalis
   putrescine carbamoyltransferase (EC 2.1.3.6): Enterococcus faecalis ptcA (Q837U7)
   activators (+): 1,3-Diaminoguanidine; AMP; Aminoguanidine; Ethylguanidine; Guanidinoethanol; Guanidium chloride; Guanylurea; Nitroguanidine; Phosphate; Propylguanidine; Urea
   inhibitors (-): 2-Amino-5-hydroxyvaleric acid; Arginine; Arsenate; Asparagine; Canavanine; Diaminobutyric acid; Glycine; Isoleucine; L-2,4-Diaminobutanoate; L-Alanine; L-Allylglycine; L-Arginine; L-Glutamine; L-Histidine; L-Homoarginine; L-Isoleucine; L-Leucine; L-Methionine; L-Norvaline; L-Valine; L-alpha-Aminobutyrate; Leucine; Lysine; Methionine; N(delta)-(Phosphonoacetyl)-L-ornithine; N-Phosphonoacetyl-L-ornithine; Norvaline; Pyridoxal phosphate; Serine; Spermidine; Valine; alpha-Aminobutyrate

Pathway: Arginine and Proline metabolism (SABIO-RK).
Class: Amino Acid Metabolism